Pathway: tRNA-queuosine biosynthesis
Organism: Caldicellulosiruptor bescii (strain ATCC BAA-1888 / DSM 6725 / KCTC 15123 / Z-1320) (Anaerocellum thermophilum)

Class: tRNA modification

Member: NADPH-dependent 7-cyano-7-deazaguanine reductase, gene queF (Athe_2643), UniProt B9MPS5, EC 1.7.1.13
  7-aminomethyl-7-carbaguanine + 2 NADP(+) = 7-cyano-7-carbaguanine + 2 NADPH + 3 H(+) [RHEA:13409]
  Location: Cytoplasm
  Function: Catalyzes the NADPH-dependent reduction of 7-cyano-7-deazaguanine (preQ0) to 7-aminomethyl-7-deazaguanine (preQ1).
  Evidence for the pathway: by sequence model
